# Targets of CAT8

Organism: Saccharomyces cerevisiae S288C
Source: Saccharomyces Genome Database

Targets (8):
- PHO89 (YBR296C), Pho89p: microarray RNA expression level
- HSP30 (YCR021C), Hsp30p: microarray RNA expression level
- AIM17 (YHL021C), Aim17p: microarray RNA expression level
- YKL177W: microarray RNA expression level
- HSP104 (YLL026W), chaperone ATPase HSP104: microarray RNA expression level
- FRE1 (YLR214W), ferric/cupric-chelate reductase: microarray RNA expression level
- MET17 (YLR303W), bifunctional cysteine synthase/O-acetylhomoserine aminocarboxypropyltransferase MET17: microarray RNA expression level
- TSL1 (YML100W), trehalose 6-phosphate synthase/phosphatase complex subunit: microarray RNA expression level

Regulator gene: YMR280C, DNA-binding transcription factor CAT8
